# PRKCA (protein kinase C alpha) (part 2 of 2)

Organism: Homo sapiens
Source: CollecTRI2
Regulator class: candidate transcription cofactor
Content: signed links from curated resources and from text mining of abstracts (ExTRI2); counts in brackets are statements of an increase or a decrease

Activated targets, continued:
- CFH: ExTRI2; PMID 27918307
- CD274: ExTRI2; PMID 36818489
- CD2: ExTRI2; PMID 2298741
- ITGB1: ExTRI2 (2 up, 0 down); PMID 32203165, 10406796
- IKBKB: ExTRI2; PMID 11413129
- GADD45A: ExTRI2; PMID 7560079
- CALCA: ExTRI2; PMID 28404507
- CREB1: ExTRI2 (4 up, 0 down); PMID 20032081, 17120015, 15265911, 15262987
- EGR1: ExTRI2 (3 up, 1 down); PMID 24392181, 7789317, 15809048
- PRKD1: ExTRI2 (3 up, 0 down); PMID 16006559, 17331478
- IL5: ExTRI2; PMID 17828490
- VWF: ExTRI2; PMID 22718838
- CCL2: ExTRI2; PMID 12704652
- NFAT5: ExTRI2 (5 up, 0 down); PMID 25391900
- PHLPP2: ExTRI2; PMID 23184957
- IL17A: ExTRI2; PMID 23290522, 35784351
- SLC7A2: ExTRI2 (4 up, 0 down); PMID 20430034, 9648928
- RAF1: ExTRI2 (6 up, 0 down); PMID 30543563, 8863847, 12149272, 19717011, 14670956, 7935389
- BNIP3L: ExTRI2 (3 up, 0 down); PMID 16291751

Repressed targets (99):
- ABCB4 (ATP binding cassette subfamily B member 4): ExTRI2 (1 up, 1 down); PMID 18346469, 16854530
- APOM (apolipoprotein M): ExTRI2; PMID 21454713
- APP (amyloid beta precursor protein): ExTRI2 (1 up, 1 down); PMID 12610653, 12213228, 12191495, 9486481, 32053979
- ATM (ATM serine/threonine kinase): ExTRI2 (0 up, 3 down); PMID 19029835
- ATP2A2 (ATPase sarcoplasmic/endoplasmic reticulum Ca2+ transporting 2): ExTRI2; PMID 16155104, 12606313
- BCL2L11 (BCL2 like 11): ExTRI2; PMID 19199036
- BGLAP (bone gamma-carboxyglutamate protein): ExTRI2; PMID 11911960, 11341328
- BIRC2 (baculoviral IAP repeat containing 2): ExTRI2; PMID 33452764
- BIRC3 (baculoviral IAP repeat containing 3): ExTRI2; PMID 33452764
- BMP4 (bone morphogenetic protein 4): ExTRI2; PMID 33452764
- CAMK2G (calcium/calmodulin dependent protein kinase II gamma): ExTRI2; PMID 12110618
- CASP3 (caspase 3): ExTRI2 (2 up, 3 down); PMID 10523838, 12676358, 16614737
- CASR (calcium sensing receptor): ExTRI2 (0 up, 2 down); PMID 31894668, 31197021
- CAV1 (caveolin 1): ExTRI2 (1 up, 1 down); PMID 27700064, 15691837, 14500370
- CCND3 (cyclin D3): ExTRI2; PMID 23656785
- CDC23 (cell division cycle 23): ExTRI2 (0 up, 2 down); PMID 30618318
- CDH1 (cadherin 1): ExTRI2 (2 up, 1 down); PMID 11267998, 11713593
- CDK4 (cyclin dependent kinase 4): ExTRI2; PMID 33452764
- CDKN1B (cyclin dependent kinase inhibitor 1B): ExTRI2 (1 up, 5 down); PMID 20011080, 19672862, 36791912, 19806888
- CFTR (CF transmembrane conductance regulator): ExTRI2 (0 up, 3 down); PMID 9514538, 8954955
- CLDN1 (claudin 1): ExTRI2 (0 up, 6 down); PMID 23389293, 21950588
- CLDN4 (claudin 4): ExTRI2 (1 up, 1 down); PMID 22800288, 20566751, 22160590
- CLDN5 (claudin 5): ExTRI2 (0 up, 3 down); PMID 29311822, 21950588, 29201181
- CLDN7 (claudin 7): ExTRI2 (0 up, 2 down); PMID 30044945, 21950588
- CTNND1 (catenin delta 1): ExTRI2 (1 up, 6 down); PMID 31953100, 29216867
- CYP11A1 (cytochrome P450 family 11 subfamily A member 1): ExTRI2 (0 up, 2 down); PMID 9730962
- CYP11B2 (cytochrome P450 family 11 subfamily B member 2): ExTRI2 (0 up, 3 down); PMID 17215072
- DGKZ (diacylglycerol kinase zeta): ExTRI2 (0 up, 4 down); PMID 12890670, 17239975
- DICER1 (dicer 1, ribonuclease III): ExTRI2 (2 up, 1 down); PMID 25752336
- DNM1L (dynamin 1L): ExTRI2; PMID 30112072
- ESR1 (estrogen receptor 1): ExTRI2 (0 up, 5 down); PMID 24366551, 7706498, 8877100
- FIS1 (fission, mitochondrial 1): ExTRI2; PMID 30112072
- FOXC2 (forkhead box C2): ExTRI2; PMID 29216867
- FOXM1 (forkhead box M1): ExTRI2 (0 up, 2 down); PMID 20658516
- GAB1 (GRB2 associated binding protein 1): ExTRI2; PMID 11313945
- GBP1 (guanylate binding protein 1): ExTRI2; PMID 30044945
- GCGR (glucagon receptor): ExTRI2; PMID 16916948
- GDNF (glial cell derived neurotrophic factor): ExTRI2 (0 up, 2 down); PMID 18438912
- GFAP (glial fibrillary acidic protein): ExTRI2 (0 up, 2 down); PMID 11389098, 9602083
- GLI1 (GLI family zinc finger 1): ExTRI2; PMID 12907651
- GLP1R (glucagon like peptide 1 receptor): ExTRI2 (0 up, 2 down); PMID 17360984, 25915883
- GRIA2 (glutamate ionotropic receptor AMPA type subunit 2): ExTRI2; PMID 19644508, 15247289, 21527319
- GSK3B (glycogen synthase kinase 3 beta): ExTRI2 (2 up, 2 down); PMID 15456937, 19672862, 19218353
- ID1 (inhibitor of DNA binding 1): ExTRI2 (0 up, 4 down); PMID 21454537, 35697074
- ID2 (inhibitor of DNA binding 2): ExTRI2; PMID 21454537
- ID3 (inhibitor of DNA binding 3): ExTRI2; PMID 21454537
- IGFBP3 (insulin like growth factor binding protein 3): ExTRI2 (0 up, 2 down); PMID 9927633
- IGFBP5 (insulin like growth factor binding protein 5): ExTRI2; PMID 11832354
- IL2 (interleukin 2): ExTRI2 (1 up, 1 down); PMID 18189229, 23290522, 7925438
- IRS1 (insulin receptor substrate 1): ExTRI2; PMID 11882599, 16574739
- KCNMB1 (potassium calcium-activated channel subfamily M regulatory beta subunit 1): ExTRI2; PMID 32511969
- KCNN4 (potassium calcium-activated channel subfamily N member 4): ExTRI2; PMID 31330137
- LPA (lipoprotein(a)): ExTRI2 (0 up, 2 down); PMID 27298021
- LPL (lipoprotein lipase): ExTRI2 (2 up, 3 down); PMID 12149272, 28444107, 18387001
- LRCH1 (leucine rich repeats and calponin homology domain containing 1): ExTRI2; PMID 28028151
- LSR (lipolysis stimulated lipoprotein receptor): ExTRI2; PMID 30044945
- MUC2 (mucin 2, oligomeric mucus/gel-forming): ExTRI2 (3 up, 1 down); PMID 29681865, 31720873
- MYL12B (myosin light chain 12B): ExTRI2 (1 up, 1 down); PMID 17431219, 20495491
- MYOCD (myocardin): ExTRI2 (1 up, 2 down); PMID 26206583
- NANOG (Nanog homeobox): ExTRI2; PMID 23536578, 33785524
- NF2 (NF2, moesin-ezrin-radixin like (MERLIN) tumor suppressor): ExTRI2; PMID 24276085
- NPHS1 (NPHS1 adhesion molecule, nephrin): ExTRI2; PMID 20419132, 35451598
- NPY (neuropeptide Y): ExTRI2; PMID 19183253, 16101753
- NR1I2 (nuclear receptor subfamily 1 group I member 2): ExTRI2; PMID 15710363
- OCLN (occludin): ExTRI2 (0 up, 6 down); PMID 23389293, 29845266, 29311822, 37272842, 29201181
- PADI4 (peptidyl arginine deiminase 4): ExTRI2; PMID 23430963
- PCNA (proliferating cell nuclear antigen): ExTRI2 (1 up, 1 down); PMID 18508255, 35804959
- PIK3CA (phosphatidylinositol-4,5-bisphosphate 3-kinase catalytic subunit alpha): ExTRI2 (0 up, 2 down); PMID 16297884
- PIK3R1 (phosphoinositide-3-kinase regulatory subunit 1): ExTRI2 (2 up, 3 down); PMID 16297884, 7545165, 11672473, 8454604
- PLCB1 (phospholipase C beta 1): ExTRI2 (1 up, 2 down); PMID 9307019
- PPP2R5A (protein phosphatase 2 regulatory subunit B'alpha): ExTRI2; PMID 14737078
- PRKCE (protein kinase C epsilon): ExTRI2 (1 up, 2 down); PMID 28481056, 15233804, 12391024
- PRKCZ (protein kinase C zeta): ExTRI2 (1 up, 4 down); PMID 11375323, 29109245
- PTEN (phosphatase and tensin homolog): ExTRI2 (0 up, 3 down); PMID 18239055
- PTK2B (protein tyrosine kinase 2 beta): ExTRI2 (0 up, 3 down); PMID 20428959, 15157674
- PTPA (protein phosphatase 2 phosphatase activator): ExTRI2; PMID 14737078, 24225947
- PTPN6 (protein tyrosine phosphatase non-receptor type 6): ExTRI2; PMID 15269224
- RAB37 (RAB37, member RAS oncogene family): ExTRI2 (0 up, 2 down); PMID 32926650, 29312551
- S1PR1 (sphingosine-1-phosphate receptor 1): ExTRI2 (1 up, 1 down); PMID 24239722
- SCNN1A (sodium channel epithelial 1 subunit alpha): ExTRI2; PMID 29439494
- SFTPD (surfactant protein D): ExTRI2; PMID 30543664
- SLC1A4 (solute carrier family 1 member 4): ExTRI2; PMID 25231108
- SLC22A6 (solute carrier family 22 member 6): ExTRI2; PMID 19088254
- SLC22A8 (solute carrier family 22 member 8): ExTRI2 (1 up, 2 down); PMID 19878671, 23862157
- SLC7A1 (solute carrier family 7 member 1): ExTRI2 (1 up, 4 down); PMID 12562561, 17178122, 18156200, 30056252, 26062636, 19501907
- SLC9A3 (solute carrier family 9 member A3): ExTRI2 (1 up, 3 down); PMID 11600418, 16194684, 19303862, 37467022
- SLTM (SAFB like transcription modulator): ExTRI2; PMID 26234676
- STC1 (stanniocalcin 1): ExTRI2 (0 up, 4 down); PMID 21720730
- TDO2 (tryptophan 2,3-dioxygenase): ExTRI2; PMID 21803046
- TJP1 (tight junction protein 1): ExTRI2 (0 up, 4 down); PMID 24084091, 21950588, 29311822, 29201181
- TP53 (tumor protein p53): ExTRI2 (0 up, 3 down); PMID 9927633, 22773839, 9634008
- TRAF1 (TNF receptor associated factor 1): ExTRI2; PMID 33452764, 14981539
- TRBV20OR9-2 (T cell receptor beta variable 20/OR9-2 (non-functional)): ExTRI2 (0 up, 2 down); PMID 16751397
- UNC5B (unc-5 netrin receptor B): ExTRI2; PMID 32141538
- USP8 (ubiquitin specific peptidase 8): ExTRI2; PMID 20064931
- VSIG4 (V-set and immunoglobulin domain containing 4): ExTRI2 (0 up, 3 down); PMID 25687755
- WNT1 (Wnt family member 1): ExTRI2 (0 up, 2 down); PMID 11713593
- XIAP (X-linked inhibitor of apoptosis): ExTRI2; PMID 28977846
- ZEB1 (zinc finger E-box binding homeobox 1): ExTRI2 (1 up, 1 down); PMID 31828042

Targets with no sign in the literature, given a positive sign by the database's default rules (81):
- ALCAM (activated leukocyte cell adhesion molecule): ExTRI2; PMID 15169840
- ANXA2 (annexin A2): ExTRI2; PMID 18412141
- APOBEC3G (apolipoprotein B mRNA editing enzyme catalytic subunit 3G): ExTRI2; PMID 15297452
- AR (androgen receptor): ExTRI2; PMID 16697522
- ATF4 (activating transcription factor 4): ExTRI2; PMID 30760707
- ATF6 (activating transcription factor 6): ExTRI2; PMID 30760707
- CACNA1C (calcium voltage-gated channel subunit alpha1 C): ExTRI2; PMID 23804206
- CD163 (CD163 molecule): ExTRI2; PMID 11298324
- CIB1 (calcium and integrin binding 1): ExTRI2; PMID 9083081
- CORO1A (coronin 1A): ExTRI2; PMID 34189278
- CSN3 (casein kappa): ExTRI2; PMID 9357764
- CSNK1D (casein kinase 1 delta): ExTRI2; PMID 31096047
- DES (desmin): ExTRI2; PMID 9344591
- DLG1 (discs large MAGUK scaffold protein 1): ExTRI2; PMID 22027822
- DSP (desmoplakin): ExTRI2; PMID 21156808, 32399559
- EGLN2 (egl-9 family hypoxia inducible factor 2): ExTRI2; PMID 18710826
- EIF2AK3 (eukaryotic translation initiation factor 2 alpha kinase 3): ExTRI2; PMID 30760707
- EIF4G1 (eukaryotic translation initiation factor 4 gamma 1): ExTRI2; PMID 21576361
- ELAVL1 (ELAV like RNA binding protein 1): ExTRI2; PMID 20451530
- EZR (ezrin): ExTRI2; PMID 25399560
- FGFR2 (fibroblast growth factor receptor 2): ExTRI2; PMID 29752438
- FLNA (filamin A): ExTRI2; PMID 12704190, 30348826
- FLNC (filamin C): ExTRI2; PMID 16297652
- GORASP2 (golgi reassembly stacking protein 2): ExTRI2; PMID 32179476
- GOT2 (glutamic-oxaloacetic transaminase 2): ExTRI2; PMID 11162899
- GSTK1 (glutathione S-transferase kappa 1): ExTRI2; PMID 16328982
- HBB (hemoglobin subunit beta): ExTRI2; PMID 17212360
- HK2 (hexokinase 2): ExTRI2; PMID 37463241
- HPRT1 (hypoxanthine phosphoribosyltransferase 1): ExTRI2; PMID 18590793
- HRAS (HRas proto-oncogene, GTPase): ExTRI2; PMID 9639807
- HSP90B1 (heat shock protein 90 beta family member 1): ExTRI2; PMID 16155104
- HSPA4 (heat shock protein family A (Hsp70) member 4): ExTRI2; PMID 18991684
- IFIT1B (interferon induced protein with tetratricopeptide repeats 1B): ExTRI2; PMID 11398178
- IKBKG (inhibitor of nuclear factor kappa B kinase regulatory subunit gamma): ExTRI2; PMID 11444880
- ILK (integrin linked kinase): ExTRI2; PMID 20495491
- IVNS1ABP (influenza virus NS1A binding protein): ExTRI2; PMID 22787231
- JUNB (JunB proto-oncogene, AP-1 transcription factor subunit): ExTRI2; PMID 9880552
- KCND3 (potassium voltage-gated channel subfamily D member 3): ExTRI2; PMID 21803046
- KNG1 (kininogen 1): ExTRI2; PMID 8566312
- KRIT1 (KRIT1 ankyrin repeat containing): ExTRI2; PMID 33443102
- LRP1B (LDL receptor related protein 1B): ExTRI2; PMID 19071120
- MARCKS (myristoylated alanine rich protein kinase C substrate): ExTRI2; PMID 11390279, 15239673, 19602578, 8834063
- MIR381 (microRNA 381): ExTRI2; PMID 32492888
- MTURN (maturin, neural progenitor differentiation regulator homolog): ExTRI2; PMID 33528492
- NEAT1 (nuclear paraspeckle assembly transcript 1): ExTRI2; PMID 36018477
- NORAD (non-coding RNA activated by DNA damage): ExTRI2; PMID 36018477
- PDK1 (pyruvate dehydrogenase kinase 1): ExTRI2; PMID 21097843
- PICK1 (protein interacting with PRKCA 1): ExTRI2; PMID 15247289, 16055064
- PIM1 (Pim-1 proto-oncogene, serine/threonine kinase): ExTRI2; PMID 30017192
- PLEC (plectin): ExTRI2; PMID 20973479
- PLG (plasminogen): ExTRI2; PMID 27094771
- PPARA (peroxisome proliferator activated receptor alpha): ExTRI2; PMID 15131257
- PRDX6 (peroxiredoxin 6): ExTRI2; PMID 27484502
- PRKAA2 (protein kinase AMP-activated catalytic subunit alpha 2): ExTRI2; PMID 33545342
- PRPH (peripherin): ExTRI2; PMID 20973479
- PTPN11 (protein tyrosine phosphatase non-receptor type 11): ExTRI2; PMID 11781100
- PTPN22 (protein tyrosine phosphatase non-receptor type 22): ExTRI2; PMID 11781100, 32184287
- RALB (RAS like proto-oncogene B): ExTRI2; PMID 22393054
- RET (ret proto-oncogene): ExTRI2; PMID 27357025
- RGS10 (regulator of G protein signaling 10): ExTRI2; PMID 16441551
- RGS2 (regulator of G protein signaling 2): ExTRI2; PMID 16441551
- RGS4 (regulator of G protein signaling 4): ExTRI2; PMID 16441551
- RXRA (retinoid X receptor alpha): ExTRI2; PMID 11398178
- SELL (selectin L): ExTRI2; PMID 15192100
- SLC10A1 (solute carrier family 10 member 1): ExTRI2; PMID 24700589
- SLC1A1 (solute carrier family 1 member 1): ExTRI2; PMID 21266171, 12843260
- SLC6A3 (solute carrier family 6 member 3): ExTRI2; PMID 19146407
- SLC6A9 (solute carrier family 6 member 9): ExTRI2; PMID 18778746
- SLC7A11 (solute carrier family 7 member 11): ExTRI2; PMID 33924765
- SLC9A2 (solute carrier family 9 member A2): ExTRI2; PMID 16194684
- SMPD2 (sphingomyelin phosphodiesterase 2): ExTRI2; PMID 10585882
- SNAP47 (synaptosome associated protein 47): ExTRI2; PMID 25333456
- STK39 (serine/threonine kinase 39): ExTRI2; PMID 14988727
- SYK (spleen associated tyrosine kinase): ExTRI2; PMID 15583006
- TACSTD2 (tumor associated calcium signal transducer 2): ExTRI2; PMID 37380081, 35132180
- TH (tyrosine hydroxylase): ExTRI2; PMID 16635257
- TNNT2 (troponin T2, cardiac type): ExTRI2; PMID 24116014
- VAMP3 (vesicle associated membrane protein 3): ExTRI2; PMID 25333456
- VAMP4 (vesicle associated membrane protein 4): ExTRI2; PMID 25333456
- VASP (vasodilator stimulated phosphoprotein): ExTRI2; PMID 14706852
- VCL (vinculin): ExTRI2; PMID 11741957, 9344591
